Curated model of A. baumannii ATCC 19606 (BioModels MODEL2406250008): Alanine, aspartate and glutamate metabolism; rn00330 Arginine and proline metabolism; rn00471 D-Glutamine and D-glutamate metabolism; rn01100 Metabolic pathways
Organism: Acinetobacter baumannii ATCC 19606 = CIP 70.34 = JCM 6841
1 reaction and 2 genes.

1. L-glutamine amidohydrolase, EC 3.5.1.2, 3.5.1.38
   L-Glutamine + H2O => L-Glutamate + Ammonia  (cytoplasm)
   Genes: PROKKA_00117 or PROKKA_00973